MNXR182810: TrnRxn_cpd30698

Reaction: Casamino acids [side 1] = Casamino acids [side 2]
Mass and charge balanced. Transport between compartments.
Compounds:
- Casamino acids (MNXM497009; seedM:cpd30698)

The same reaction in each source database:
- ModelSEED rxn39207 (TrnRxn_cpd30698): Casamino acids [inside] = Casamino acids [outside]
